Category: BCL2 family
Organism: Homo sapiens
Source: HGNC, mainclass

Members (14):
BAK1, BAX, BCL2, BCL2A1, BCL2L1, BCL2L10, BCL2L12, BCL2L13, BCL2L14, BCL2L15, BCL2L2, BNIP2, BOK, MCL1